Complex: BCHE-KRT5 complex
Species: Homo sapiens
Database: CORUM
Description: Butyrylcholinesterase (BChE), an enzyme existing mainly as a glycosylated soluble tetramer, plays an important role in the metabolism of many drugs. Binding studies revealed that BChE interacts with a number of proteins in the human serum. Pull-down studies showed that probably all detected keratin and the immune system proteins bind non-specifically, while proteins, i.e., ApoA-I, clusterin, vitronectin, and serum albumin, seem to bind more specifically to BChE protein.
Functions: cholinesterase activity
Drugs: Tacrine was withdrawn from the market in 2013 due to its hepatotoxicity (PMID: 31311169).
Cell line: human blood serum
Purification: coimmunoprecipitation; mass spectrometry studies of complexes; pull down; western blot
Reference: PMID 34639003

Subunits (2):
- BCHE (butyrylcholinesterase): Cholinesterase
- KRT5 (keratin 5): Keratin, type II cytoskeletal 5
